2-Hexaprenyl-6-methoxy-1,4-benzoquinone (cpd03440) in ModelSEED biochemistry

formula C37H54O3, charge 0, mass 546.0; SMILES COC1=CC(=O)C=C(C/C=C(\C)CC/C=C(\C)CC/C=C(\C)CC/C=C(\C)CC/C=C(\C)CCC=C(C)C)C1=O; InChIKey SCPRZSDIZDIQOW-FRICUITQSA-N

Synonyms: 2-[(2E,6E,10E,14E,18E)-3,7,11,15,19,23-hexamethyltetracosa-2,6,10,14,18,22-hexaen-1-yl]-6-methoxy-1,4-benzoquinone

KEGG C05803; MetaCyc CPD-11655; BiGG 2hp6mbq

Formed in:
- O2 + 2-Hexaprenyl-6-methoxyphenol => H2O + 2-Hexaprenyl-6-methoxy-1,4-benzoquinone (rxn03390, EC 1.14.13.-)
Consumed in:
- S-Adenosyl-L-methionine + 2-Hexaprenyl-6-methoxy-1,4-benzoquinone <=> S-Adenosyl-homocysteine + H+ + 2-Hexaprenyl-3-methyl-6-methoxy-1,4-benzoquinone (rxn03391, EC 2.1.1.201)
- NADPH + H+ + 2-Hexaprenyl-6-methoxy-1,4-benzoquinone => NADP + 2-methoxy-6-all trans-hexaprenyl-2-methoxy-1,4-benzoquinol (rxn36781, EC 1.6.5.2)
- NADH + H+ + 2-Hexaprenyl-6-methoxy-1,4-benzoquinone => NAD + 2-methoxy-6-all trans-hexaprenyl-2-methoxy-1,4-benzoquinol (rxn36782, EC 1.6.5.2)